Dihydrostreptomycin 6-phosphate
KEGG compound C01221

Properties
  Formula: C21H42N7O15P
  Exact mass: 663.2477
  Mol weight: 663.57

Reactions
  ATP + Dihydrostreptomycin 6-phosphate <=> ADP + Dihydrostreptomycin 3'alpha,6-bisphosphate (R03395, EC 2.7.1.88)
  Streptomycin 6-phosphate + NADH + H+ <=> Dihydrostreptomycin 6-phosphate + NAD+ (R05515)
  O-(1->4)-alpha-L-Dihydrostreptosyl-streptidine 6-phosphate + NDP-N-methyl-L-glucosamine <=> Dihydrostreptomycin 6-phosphate + NDP (R06365)

Pathways
  Streptomycin biosynthesis (map00521)
  Metabolic pathways (map01100)
  Biosynthesis of secondary metabolites (map01110)

Cross-references
  CAS: 33014-54-9
  PubChem: 4443
  ChEBI: 16505
  J-GLOBAL: J2.442.993H
